2-(N-(7-nitrobenz-2-oxa-1,3-diazol-4-yl)amino)-2-deoxyglucose
Mus musculus, Comparative Toxicogenomics Database, MeSH C098340

Interactions in context:
- Arsenic inhibits the reaction [INS1 protein results in increased uptake of 2-(N-(7-nitrobenz-2-oxa-1,3-diazol-4-yl)amino)-2-deoxyglucose] (PMID 39098089)
- Glucosamine inhibits the reaction [INS1 protein results in increased uptake of 2-(N-(7-nitrobenz-2-oxa-1,3-diazol-4-yl)amino)-2-deoxyglucose] (PMID 30602124)
- INS1 protein results in increased uptake of 2-(N-(7-nitrobenz-2-oxa-1,3-diazol-4-yl)amino)-2-deoxyglucose (PMID 30602124, 36933777)
- OSTN protein affects the reaction [Glucosamine inhibits the reaction [INS1 protein results in increased uptake of 2-(N-(7-nitrobenz-2-oxa-1,3-diazol-4-yl)amino)-2-deoxyglucose]] (PMID 30602124)
- Rosiglitazone promotes the reaction [INS1 protein results in increased uptake of 2-(N-(7-nitrobenz-2-oxa-1,3-diazol-4-yl)amino)-2-deoxyglucose] (PMID 36933777)
- ursonic acid promotes the reaction [INS1 protein results in increased uptake of 2-(N-(7-nitrobenz-2-oxa-1,3-diazol-4-yl)amino)-2-deoxyglucose] (PMID 36933777)

Effects on cell and tissue processes:
- [1,1-dimethylbutyl-1-deoxy-Delta(9)-THC results in increased glucose import] which results in increased import of 2-(N-(7-nitrobenz-2-oxa-1,3-diazol-4-yl)amino)-2-deoxyglucose, in Hippocampus (PMID 26976670)
- [5-hydroxy-7-methoxyflavone results in increased glucose import] which results in increased import of 2-(N-(7-nitrobenz-2-oxa-1,3-diazol-4-yl)amino)-2-deoxyglucose, in 3T3-L1 Cells, Adipocytes (PMID 28854906)
- [norwogonin results in increased glucose import] which results in increased import of 2-(N-(7-nitrobenz-2-oxa-1,3-diazol-4-yl)amino)-2-deoxyglucose, in 3T3-L1 Cells, Adipocytes (PMID 28854906)
- [N-(piperidin-1-yl)-1-(2,4-dichlorophenyl)-1,4-dihydro-6-methylindeno(1,2-c)pyrazole-3-carboxamide results in increased glucose import] which results in increased import of 2-(N-(7-nitrobenz-2-oxa-1,3-diazol-4-yl)amino)-2-deoxyglucose, in Hippocampus (PMID 26976670)
- [Rosiglitazone results in increased glucose import] which results in increased import of 2-(N-(7-nitrobenz-2-oxa-1,3-diazol-4-yl)amino)-2-deoxyglucose, in 3T3-L1 Cells, Adipocytes (PMID 30445784)
- [wogonin results in increased glucose import] which results in increased import of 2-(N-(7-nitrobenz-2-oxa-1,3-diazol-4-yl)amino)-2-deoxyglucose, in 3T3-L1 Cells, Adipocytes (PMID 28854906)
